PELP1: innate immunity interactions
Curated in InnateDB. Organism: Homo sapiens.

PELP1 interacts with IL24 (physical association; IL24 dna). chromatin immunoprecipitation assay, epithelial cell, breast adenocarcinoma cell line, PMID 24752897
PELP1 interacts with MAPK12 (physical association; MAPK12 dna). chromatin immunoprecipitation assay, epithelial cell, breast adenocarcinoma cell line, PMID 24752897
PELP1 interacts with NELL2 (physical association; NELL2 dna). chromatin immunoprecipitation assay, epithelial cell, breast adenocarcinoma cell line, PMID 24752897
PELP1 interacts with SOCS2 (physical association; SOCS2 dna). chromatin immunoprecipitation assay, epithelial cell, breast adenocarcinoma cell line, PMID 24752897
PELP1 interacts with TFF1 (physical association; TFF1 dna). chromatin immunoprecipitation assay, epithelial cell, breast adenocarcinoma cell line, PMID 24752897
PELP1 interacts with TMOD3 (physical association). chromatin immunoprecipitation assay, epithelial cell, breast adenocarcinoma cell line, PMID 24752897
PELP1 interacts with TNFSF10 (physical association; TNFSF10 dna). chromatin immunoprecipitation assay, epithelial cell, breast adenocarcinoma cell line, PMID 24752897
PELP1 interacts with TSPAN5 (physical association; TSPAN5 dna). chromatin immunoprecipitation assay, epithelial cell, breast adenocarcinoma cell line, PMID 24752897